Pathway figure: Protein Misfolding and Aggregation: The Relatedness between Parkinson’s Disease and Hepatic Endoplasmic Reticulum Storage Disorders
Paper: Protein Misfolding and Aggregation: The Relatedness between Parkinson’s Disease and Hepatic Endoplasmic Reticulum Storage Disorders. Francisco J. Padilla-Godínez, et al. Int J Mol Sci. 2021 Nov;22(22):12467. PMC8619695, F4
Possible Homo sapiens genes, matched automatically to the figure's text: EIF2A, XBP1, ATF6
Possible Mus musculus genes, matched automatically to the figure's text: Eif2a, Xbp1, Atf6, cma

Caption: ER response after misfolding and aggregation of α-syn, AAT, and FG. (1) The ER increases its stress levels upon protein misfolding and aggregation produced by the dysfunction of homeostasis in the cellular milieu [,]. (2) The UPR system is activated by the following stress sensors IRE1-α, PERK, and ATG-6, which in turn activate the transcription factors XBP1 and eIF2α involved in the regulation of the ER stress response and autophagy pathway-dependent degradation [,,]; for the case of FG, there are no studies linking UPR with FG misfolding and aggregation, however, considering the similarities of FG with AAT in terms of cellular toxicity, it is likely that similar defensive processes take place [,]. (3) The main degradation systems: the autophagic pathway and the ubiquitin–proteosome system (UPS) deteriorate their function in the face of increased misfolded proteins [,,]. This prevents the correct degradation of proteins, causing an increase in their aggregation. Within the autophagic pathway, in the case of α-syn, macroautophagy and CMA are known to mediate the degradation of this protein upon misfolding []. In contrast, for the case of AAT and FG, the types of autophagy involved in their degradation have not yet been elucidated [,,]. (4) In parallel, there is an increase in mitochondrial stress, which affects its UPR function upon α-syn (dotted line) [], AAT [], and FG [] misfolding, leading to dysfunction of this organelle. (5) Finally, dysfunction of the above pathways leads to activation of the transcription factor CHOP (C/EBP Homologous Protein) that directly or indirectly potentiates the activity of caspases, culminating in cell death by apoptosis [,,,].
